One subsystem of OptFlux repository model iBif452, a genome-scale metabolic model of an organism that the file does not name: 1 reaction and 1 gene.

1. Urea transport via facilitate diffusion (periplasm)
   Urea_CH4N2O [extraorganism] ⇌ Urea_CH4N2O [cytosol]
   Genes: BIFADO_01726

Subsystem: Urea